The mechanism by which SDC3 cooperates with the regulation of milk fat synthesis and inflammatory response
Syndecan-3 Coregulates Milk Fat Metabolism and Inflammatory Reactions in Bovine Mammary Epithelial Cells through AMPK/SIRT1 Signaling Pathway. Jing Fan, et al. Int J Mol Sci. 2023 Apr;24(7). PMC10095454, F6

Summary of the mechanism by which SDC3 cooperates with the regulation of milk fat synthesis and inflammatory response. The overexpression of SDC3 can promote the synthesis of milk fat in BMECs by inhibiting the activation of AMPK, downregulating the expression of downstream gene SIRT1, and upregulating the expression of PPARG. In addition, the overexpression of SDC3 inhibits the expression of NF-κB p50 and P-IκBα, increases the expression of IκBα, and inhibits the NF-κB pathway, reducing the expression of downstream inflammatory markers (IL-6, IL-1β, TNF-α, and COX-2) and ROS generation—and, finally, inhibiting the inflammatory response of BMECs.

Automatic matches of the figure's words to Homo sapiens gene names (unchecked): TNF, SDC3, SIRT1, PPARG
